Data on one enzyme class from the literature (BRENDA) (part 1 of 2)
Reaction: ATP + 5-formyltetrahydrofolate = ADP + phosphate + 5,10-methenyltetrahydrofolate

Bertrand, R.; MacKenzie, R.E.; Jolivot, J. Human liver methenyltetrahydrofolate synthetase: improved purification and increased affinity for folate polyglutamate substrates (1987), Biochim. Biophys. Acta, 911, 154-161.
Organisms: Homo sapiens
Reaction and mechanism: ATP + 5-formyltetrahydrofolate = ADP + phosphate + 5,10-methenyltetrahydrofolate (sequential mechanism)
Substrates and products: ATP + (6R,S)-5-formyltetrahydrofolate -> ADP + phosphate + 5,10-methenyltetrahydrofolate; ATP + (6S)-5-formyltetrahydropteroyl-pentaglutamate -> ?; ATP + 5-formyltetrahydrofolate -> ADP + phosphate + 5,10-methylenetetrahydrofolate (no reverse reaction detected); ATP + 5-formyltetrahydrofolate -> ADP + phosphate + 5,10-methylenetetrahydrofolate ((6R,S)-5-formyltetrahydrofolate, (6S)-5-formyltetrahydrofolate); ATP + 5-formyltetrahydropteroyl-pentaglutamate -> ?
Inhibitors (-): 4-amino-N10-methylpteroyl pentaglutamate (i.e. methotrexate pentaglutamate); dihydropteroyl pentaglutamate (potent); dihydropteroyl-L-Glu (weak); no inhibition by methotrexate
KM: 0.0006 mM for (6S)-5-formyltetrahydropteroyl-pentaglutamate; 0.002 mM for (6S)-5-formyltetrahydrofolate; 0.004 mM for (6R,S)-5-formyltetrahydrofolate
Specific activity: 37 µmol/min/mg
Source tissue: liver
Subunits: monomer (1 * 27000, SDS-PAGE)
Molecular weight: 25000 Da (gel filtration); 27000 Da (gel filtration)
pH optimum: 6.5 (cytosolic enzyme)
Thermal stability: 4 °C (extremely labile at)
Stability: non-ionic detergent, 0.1% v/v Tween 20, and 10% v/v glycerol stabilize the enzyme which is extremely labile at 4 C
Storage: -80°C, pH 7.0, 0.1% v/v Tween 20, 10% v/v glycerol, stable for several months

Huennekens, F.M.; Henderson, G.B.; Vitols, K.S.; Grimshaw, C.E. Enzymatic activation of 5-formyltetrahydrofolate via conversion to 5,10-methenyltetrahydrofolate (1984), Adv. Enzyme Regul., 22, 3-13.
Organisms: Gallus gallus, Lacticaseibacillus casei, Mus musculus, Oryctolagus cuniculus, Ovis aries
Reaction and mechanism: ATP + 5-formyltetrahydrofolate = ADP + phosphate + 5,10-methenyltetrahydrofolate (mechanism is proposed to involve phosphorylation of the formyl group to create an enol phosphate) [Lacticaseibacillus casei]
Substrates and products: ATP + 5-formyltetrahydrofolate -> ADP + phosphate + 5,10-methylenetetrahydrofolate [Gallus gallus, Mus musculus, Oryctolagus cuniculus, Ovis aries, Lacticaseibacillus casei]; ATP + 5-formyltetrahydrofolate -> ADP + phosphate + 5,10-methenyltetrahydrofolate (ATP in form of MgATP2-) [Lacticaseibacillus casei]
Metals and ions: Mg2+ (required) [Oryctolagus cuniculus, Ovis aries, Lacticaseibacillus casei]
KM: 0.0006 mM for 5-formyltetrahydrofolate [Lacticaseibacillus casei]; 0.001 mM for ATP [Lacticaseibacillus casei]
Specific activity: 3.8 µmol/min/mg [Lacticaseibacillus casei]
Source tissue: colonic cancer cell line [Mus musculus]; L-1210 cell (L210 mouse leukemia cells) [Mus musculus]
Subunits: monomer (1 * 25000, SDS-PAGE) [Oryctolagus cuniculus]; monomer (1 * 23000, SDS-PAGE) [Lacticaseibacillus casei]
Molecular weight: 23000 Da (gel filtration) [Lacticaseibacillus casei]; 25000 Da (gel filtration) [Oryctolagus cuniculus]; 26500-29000 Da (gel filtration, HPLC gel filtration, equilibrium ultracentrifugation) [Oryctolagus cuniculus]
Stability: enzyme loses activity when subjected to dialysis or concentration by ultrafiltration [Lacticaseibacillus casei]
Oxidation stability: rapid loss of activity unless kept in the presence of reducing agents, e.g. DTT [Lacticaseibacillus casei]

Hopkins, S.; Schirch, V. 5,10-Methenyltetrahydrofolate synthetase. Purification and properties of the enzyme from rabbit liver (1984), J. Biol. Chem., 259, 5618-5622.
Organisms: Oryctolagus cuniculus
Reaction and mechanism: ATP + 5-formyltetrahydrofolate = ADP + phosphate + 5,10-methenyltetrahydrofolate (substrate binds to the enzyme by a random mechanism, Cleland-type mechanism)
Substrates and products: ATP + 5-formyltetrahydrofolate -> ADP + phosphate + 5,10-methylenetetrahydrofolate; ATP + 5-formyltetrahydrofolate -> ADP + phosphate + 5,10-methenyltetrahydrofolate (ATP in form of MgATP2-); CTP + 5-formyltetrahydrofolate -> CDP + phosphate + 5,10-methylenetetrahydrofolate; CTP + 5-formyltetrahydrofolate -> CDP + phosphate + 5,10-methenyltetrahydrofolate (CTP in form of MgCTP2-); GTP + 5-formyltetrahydrofolate -> GDP + phosphate + 5,10-methylenetetrahydrofolate; UTP + 5-formyltetrahydrofolate -> UDP + phosphate + 5,10-methylenetetrahydrofolate; UTP + 5-formyltetrahydrofolate -> UDP + phosphate + 5,10-methenyltetrahydrofolate (UTP in form of MgUTP2-)
Metals and ions: Ca2+ (as effective as Mg2+); Co2+ (slightly more effective than Mg2+); Mg2+ (required); Mn2+ (as effective as Mg2+)
Inhibitors (-): (NH4)2SO4; 5-methyltetrahydrofolate; AMP; MgADP-; NaCl; phosphate; SO42- (Na2SO4)
KM: 0.0005 mM for 5-formyltetrahydrofolate; 0.3 mM for ATP (Km-value is constant over the pH-range 5.0-7.5); 0.4 mM for CTP; 0.5 mM for UTP; 0.6 mM for CTP
Source tissue: liver
Subunits: monomer (1 * 25000, SDS-PAGE)
Molecular weight: 25000 Da (1 * 25000, SDS-PAGE)
pH stability: 6.5-7.5 (below pH 6.5 and above pH 7.5, 4°C, in presence of 2-mercaptoethanol, 24 h, 90% loss of activity); 7 (4°C, 2-mercaptoethanol, 24 h, 10% loss of activity)

Grimshaw, C.E.; Henderson, G.B.; Soppe, G.G.; Hansen, G.; Mathur, E.J.; Huennekens, F.M. Purification and properties of 5,10-methenyltetrahydrofolate synthetase from Lactobacillus casei (1984), J. Biol. Chem., 259, 2728-2733.
Organisms: Lacticaseibacillus casei
Substrates and products: araATP + 5-formyltetrahydrofolate -> araADP + phosphate + 5,10-methylenetetrahydrofolate; ATP + 5-formyltetrahydrofolate -> ADP + phosphate + 5,10-methylenetetrahydrofolate; ATP + 5-formyltetrahydrofolate -> ADP + phosphate + 5,10-methenyltetrahydrofolate (ATP in form of MgATP2-); ATPgammaS + 5-formyltetrahydrofolate -> ADPgammaS + phosphate + 5,10-methylenetetrahydrofolate; CTP + 5-formyltetrahydrofolate -> CDP + phosphate + 5,10-methylenetetrahydrofolate; dATP + 5-formyltetrahydrofolate -> dADP + phosphate + 5,10-methylenetetrahydrofolate; dTTP + 5-formyltetrahydrofolate -> dTDP + phosphate + 5,10-methylenetetrahydrofolate; GTP + 5-formyltetrahydrofolate -> GDP + phosphate + 5,10-methylenetetrahydrofolate; ITP + 5-formyltetrahydrofolate -> IDP + phosphate + 5,10-methylenetetrahydrofolate; UTP + 5-formyltetrahydrofolate -> UDP + phosphate + 5,10-methylenetetrahydrofolate
Metals and ions: Mg2+ (no divalent metal ion dependence beyond that required in the MgATP2- substrate complex)
Inhibitors (-): Cl-; Maleate; oxalate; phosphate; SO42-; succinate
KM: 0.00021 mM for ATPgammaS; 0.0006 mM for 5-formyltetrahydrofolate; 0.00096 mM for ATP; 0.001 mM for ATP; 0.0013 mM for dATP; 0.0016 mM for CTP; 0.0056 mM for araATP; 0.0064 mM for UTP; 0.0066 mM for dTTP; 0.021 mM for GTP; 0.024 mM for ITP
Specific activity: 3.8 µmol/min/mg
Subunits: monomer (1 * 23000, SDS-PAGE)
Molecular weight: 23000 Da (gel filtration)

Greenberg, D.M. N5-Formyltetrahydrofolic acid cyclodehydrase (1971), Methods Enzymol., 18, 786-789.
Organisms: Ovis aries
Substrates and products: ATP + 5-formyltetrahydrofolate -> ADP + phosphate + 5,10-methylenetetrahydrofolate
Metals and ions: Mg2+ (required)
KM: 0.14 mM for 5-formyltetrahydrofolate; 0.45 mM for ATP
Source tissue: liver
pH optimum: 4.8

Greenberg, D.M.; Wynston, L.K.; Nagabhushanam, A. Further studies on N5-formyltetrahydrofolic acid cyclodehydrase (1965), Biochemistry, 4, 1872-1878.
Organisms: Ovis aries
Substrates and products: ATP + 5-formyltetrahydrofolate -> ADP + phosphate + 5,10-methylenetetrahydrofolate
Inhibitors (-): AgNO3; NEM; o-Iodosobenzoate; p-mercuribenzoate
KM: 0.14 mM for 5-formyltetrahydrofolate; 0.45 mM for ATP
Source tissue: liver
pH optimum: 4.8
pH range: 4-6 (4.0: about 50% of maximal activity, 6.0: about 60% of maximal activity)
Thermal stability: 45 °C (5-10 min, stable); 50 °C (5 min, 23% loss of activity, 10 min, 50% loss of activity); 55 °C (5 min, 82% loss of activity, 10 min, 91% loss of activity)

Huang, T.; Schirch, V. Mechanism for the coupling of ATP hydrolysis to the conversion of 5-formyltetrahydrofolate to 5,10-methenyltetrahydrofolate (1995), J. Biol. Chem., 270, 22296-22300.
Organisms: Oryctolagus cuniculus
Substrates and products: ATP + 5-formyltetrahydrofolate -> ADP + phosphate + 5,10-methylenetetrahydrofolate (i.e. leucovorin, ir)
Inhibitors (-): 5-Formyltetrahydrohomofolate
Source tissue: liver
Application: pharmacology (the enzyme could be a potentially important enzyme as a target in chemotherapy)

Dayan, A.; Bertrand, R.; Beauchemin, M.; Chahla, D.; Mamo, A.; Filion, M.; Skup, D.; Massie, B.; Jolivet, J. Cloning and characterization of the human 5,10-methenyltetrahydrofolate synthetase-encoding cDNA (1995), Gene, 165, 307-311.
Organisms: Homo sapiens
Natural substrates and products: ATP + 5-formyltetrahydrofolate -> ? (obligatory initial metabolic step in the intracellular conversion of 5-formyltetrahydrofolate to other reduced folates)
Substrates and products: ATP + 5-formyltetrahydrofolate -> ADP + phosphate + 5,10-methylenetetrahydrofolate
Subunits: x * 23229, calculation from nucleotide sequence
Molecular weight: 23229 Da (x * 23229, calculation from nucleotide sequence)

Li, M.; Collier, C.; Gritsman, H.; Bertino, J.R. Activity of 5,10-methenyltetrahydrofolate synthetase in rat tissues and in tumor cell lines (1990), Pteridines, 2, 75-79.
Organisms: Cricetulus griseus, Homo sapiens, Rattus norvegicus
Natural substrates and products: ATP + 5-formyltetrahydrofolate -> ? [Homo sapiens]; ATP + 5-formyltetrahydrofolate -> ? (key enzymatic reaction in the pathway by which 5-formyltetrahydrofolate enters the folate coenzyme pool) [Rattus norvegicus]
Substrates and products: ATP + 5-formyltetrahydrofolate -> ADP + phosphate + 5,10-methylenetetrahydrofolate [Cricetulus griseus, Homo sapiens, Rattus norvegicus]
KM: 0.0051 mM for 5-formyltetrahydrofolate [Rattus norvegicus]; 0.05 mM for ATP [Rattus norvegicus]
Source tissue: bone marrow [Rattus norvegicus]; brain (low activity) [Rattus norvegicus]; CEM cell (T-lymphoblast cell line CEM and its methotrexate resistant subline, colon tumor cell line) [Homo sapiens]; CHO cell (CHO, ovary cell line and its methotrexate resistant subline) [Cricetulus griseus]; colon [Rattus norvegicus]; colonic cancer cell line [Cricetulus griseus]; colonic cancer cell line (T-lymphoblast cell line CEM and its methotrexate resistant subline, colon tumor cell line) [Homo sapiens]; intestine [Rattus norvegicus]; kidney [Rattus norvegicus]; liver [Homo sapiens]; liver (highest activity compared to other tissues) [Rattus norvegicus]; lung (low activity) [Rattus norvegicus]; muscle (low activity) [Rattus norvegicus]; spleen [Rattus norvegicus]; testis [Rattus norvegicus]

Stover, P.; Huang, T.; Schirch, V.; Maras, B.; Valiante,S.; Barra, D. Purification and properties of rabbit liver 5,10-methenyltetrahydrofolate synthetase (1993), Chemistry and Biology of Pteridines and Folates (J. A. Ayling et al., eds., Plenum Press New York), , 723-726.
Organisms: Oryctolagus cuniculus
Reaction and mechanism: ATP + 5-formyltetrahydrofolate = ADP + phosphate + 5,10-methenyltetrahydrofolate (random sequential mechanism)
Natural substrates and products: ATP + 5-formyltetrahydrofolate -> ? (it is proposed that methenyltetrahydrofolate synthetase is a salvage enzyme which converts the nonenzymatically formed and nonmetabolically active 5-formyltetrahydropteroyl-(Glu)n back into the one-carbon donor folate pool. It is also possible that methenyltetrahydrofolate synthetase is part of a regulation system in the cell in which its substrate 5-formyl-tetrahydropteroyl-(Glu)n plays a role as a regulator of one-carbon metabolism by inhibiting other folate requiring enzymes)
Substrates and products: ATP + 5-formyltetrahydrofolate -> ADP + phosphate + 5,10-methylenetetrahydrofolate (i.e. leucovorin, ir); ATP + 5-formyltetrahydrofolate -> ADP + phosphate + 5,10-methenyltetrahydrofolate (ATP in form of MgATP2-); CTP + 5-formyltetrahydrofolate -> CDP + phosphate + 5,10-methylenetetrahydrofolate (as effective as ATP)
Metals and ions: Ca2+ (as effective as Mg2+); Co2+ (as effective as Mg2+); Mg2+ (required in equivalent concentration with ATP, its only role is to form a complex with ATP); Mn2+ (as effective as Mg2+)
KM: 0.0005 mM for 5-formyltetrahydrofolate; 0.3 mM for ATP
Localisation: cytosol; mitochondrion (small amounts)
Source tissue: liver
Stability: stabilized by non-ionic detergent Tween 20
Storage: -70°C, 0.1% Tween 20, stable for a long time

Jolivet, J. Human 5,10-methenyltetrahydrofolate synthetase (1997), Methods Enzymol., 281, 162-170.
Organisms: Homo sapiens
Substrates and products: ATP + (6R,S)-5-formyltetrahydropteroyl-Glu -> ?; ATP + (6S)-5-formyltetrahydropteroyl-pentaglutamate -> ?; ATP + 5-formyltetrahydrofolate -> ADP + phosphate + 5,10-methylenetetrahydrofolate; ATP + 5-formyltetrahydropteroyl-pentaglutamate -> ?
Inhibitors (-): 5-Formyltetrahydrohomofolate (most potent inhibitor); 5-methyltetrahydrofolate (competitive with respect to 5-formyltetrahydrofolate)
KM: 0.0006 mM for (6S)-5-formyltetrahydropteroyl-pentaglutamate (cytosolic enzyme); 0.0008 mM for (6S)-5-formyltetrahydropteroyl pentaglutamate (mitochondrial enzyme); 0.002 mM for (6S)-5-formyltetrahydrofolate; 0.0044 mM for (6R,S)-5-formyltetrahydropteroyl-Glu (cytosolic enzyme); 0.0047 mM for (6R,S)-5-formyltetrahydropteroyl-Glu (mitochondrial enzyme); 0.02 mM for ATP (cytosolic enzyme); 0.022 mM for ATP (mitochondrial enzyme)
Localisation: cytosol; mitochondrion
Source tissue: liver
Molecular weight: 25000 Da; 27000 Da (PAGE)
pH optimum: 6.5 (cytosolic enzyme)
Storage: -80°C, pH 7.0, 0.1% v/v Tween 20, 10% v/v glycerol, stable for several months
Cloning: cytsolic enzyme

Bertrand, R.; Beauchemin, M.; Dayan, A.; Ouimet, M.; Jolivet, J. Identification and characterization of human mitochondrial methenyltetrahydrofolate synthetase activity (1995), Biochim. Biophys. Acta, 1266, 245-2549.
Organisms: Homo sapiens
Substrates and products: ATP + (6R,S)-5-formyltetrahydropteroyl-Glu -> ?; ATP + (6S)-5-formyltetrahydropteroyl-pentaglutamate -> ?; ATP + 5-formyltetrahydrofolate -> ADP + phosphate + 5,10-methylenetetrahydrofolate
KM: 0.0008 mM for (6S)-5-formyltetrahydropteroyl pentaglutamate (mitochondrial enzyme); 0.0047 mM for (6R,S)-5-formyltetrahydropteroyl-Glu; 0.022 mM for ATP
Localisation: cytosol (85% of the total MTHFS activity is in the cytoplasm); mitochondrion (matrix)
Source tissue: CA-46 cell; liver
Molecular weight: 25000 Da (gel filtration, mitochondrial enzyme)

Schirch, V. Purification of folate-dependent enzymes from rabbit liver (1997), Methods Enzymol., 281, 146-161.
Organisms: Oryctolagus cuniculus
Substrates and products: ATP + 5-formyltetrahydrofolate -> ADP + phosphate + 5,10-methylenetetrahydrofolate; ATP + 5-formyltetrahydrofolate -> ADP + phosphate + 5,10-methenyltetrahydrofolate (ATP in form of MgATP2-); ATP + 5-formyltetrahydrohomofolate -> ?; ATP + 5-formyltetrahydropteroyl-pentaglutamate -> ?; CTP + 5-formyltetrahydrofolate -> CDP + phosphate + 5,10-methylenetetrahydrofolate (as effective as ATP)
Metals and ions: Ca2+ (can replace Mg2+); Co2+ (can replace Mg2+)
Inhibitors (-): 5-Formyltetrahydrohomofolate
KM: 0.0002 mM for 5-formyl-tetrahydropteroyl-pentaglutamate; 0.0003 mM for ATP; 0.008 mM for 5-formyltetrahydrofolate
Specific activity: 13 µmol/min/mg
Source tissue: liver

Kounga, K.; vander Velde, D.G.; Himes, R.H. 18Oxygen incorporation into inorganic phosphate in the reaction catalyzed by N5,10-methenyltetrahydrofolate synthetase (1995), FEBS Lett., 364, 215-217.
Organisms: Bos taurus
Reaction and mechanism: ATP + 5-formyltetrahydrofolate = ADP + phosphate + 5,10-methenyltetrahydrofolate (mechanism involves phosphorylation of the formyl group at the N5-position, followed by displacement of the phosphate by the N10)
Substrates and products: ATP + 5-formyltetrahydrofolate -> ADP + phosphate + 5,10-methylenetetrahydrofolate
Source tissue: liver

Thompson, H.R.; Jones, G.M.; Narkewicz, M.R. Ontogeny of hepatic enzymes involved in serine- and folate-dependent one-carbon metabolism in rabbits (2001), Am. J. Physiol., 280, G873-G878.
Organisms: Oryctolagus cuniculus
Natural substrates and products: ATP + 5-formyltetrahydrofolate -> ADP + phosphate + 5,10-methenyltetrahydrofolate (enzyme plays a central role in the regulation of folate-dependent, one-carbon metabolism)
Substrates and products: ATP + 5-formyltetrahydrofolate -> ADP + phosphate + 5,10-methenyltetrahydrofolate
Specific activity: 0.00006 µmol/min/mg (placenta); 0.00026 µmol/min/mg (postweaning, brain); 0.00032 µmol/min/mg (kidney); 0.00036 µmol/min/mg (fetal liver); 0.0011 µmol/min/mg (adult liver); 0.0015 µmol/min/mg (3 weeks old liver)
Localisation: cytosol
Source tissue: brain (increase during development); liver (low activity in fetus, maximum at age 3 weeks, and again decline to moderate adult level); placenta (low activity)
pH optimum: 7.4 (assay at)
Temperature optimum: 30 °C (assay at)

Holmes, W.B.; Appling, D.R. Cloning and characterization of methenyltetrahydrofolate synthetase from Saccharomyces cerevisiae (2002), J. Biol. Chem., 277, 20205-20213.
Organisms: Saccharomyces cerevisiae
Natural substrates and products: ATP + 5-formyltetrahydrofolate -> ADP + phosphate + 5,10-methenyltetrahydrofolate
Substrates and products: ATP + 5-formyltetrahydrofolate => ADP + phosphate + 5,10-methenyltetrahydrofolate
Cofactors: MgATP2- (enzyme is inhibited by salt, therefore MgATP2- is used as cofactor instead of MgCl2 and NaATP-)
Inhibitors (-): enzyme is inhibited by salt, therefore MgATP2- is used as cofactor instead of MgCl2 and NaATP-
KM: 0.033 mM for 5-formyltetrahydrofolate (recombinant enzyme, pH 7.0, 30°C); 0.043 mM for ATP (recombinant enzyme, pH 7.0, 30°C)
Specific activity: activity in disruption mutant strains; 7 µmol/min/mg (purified recombinant enzyme)
Variants: disruption mutants do not evoke an altered phenotype
pH optimum: 7 (assay at)
Temperature optimum: 30 °C (assay at)
Cloning: gene FAU1, orf YER183c, functional expression as His-tagged enzyme in Escherichia coliBL21(DE3)
Purification: recombinant His-tagged enzyme from Escherichia coli

Roje, S.; Janave, M.T.; Ziemak, M.J.; Hanson, A.D. Cloning and characterization of mitochondrial 5-formyltetrahydrofolate cycloligase from higher plants (2002), J. Biol. Chem., 277, 42748-42754.
Organisms: Arabidopsis thaliana, Pisum sativum, Solanum lycopersicum
Natural substrates and products: ATP + 5-formyltetrahydrofolate -> ADP + phosphate + 5,10-methenyltetrahydrofolate [Pisum sativum]; ATP + 5-formyltetrahydrofolate => ADP + phosphate + 5,10-methenyltetrahydrofolate [Arabidopsis thaliana, Solanum lycopersicum]
Substrates and products: ATP + 5-formyltetrahydrofolate => ADP + phosphate + 5,10-methylenetetrahydrofolate [Arabidopsis thaliana]; ATP + 5-formyltetrahydrofolate-pentaglutamate => ADP + phosphate + 5,10-methylenetetrahydrofolate-pentaglutamate (preferred substrate to the monoglutamyl form) [Arabidopsis thaliana]; enzyme is specific for the 6S-isomer [Arabidopsis thaliana]
Cofactors: ATP (dependent on) [Pisum sativum, Arabidopsis thaliana, Solanum lycopersicum]
kcat: 5.3 s-1 for 5-formyltetrahydrofolate (truncated recombinant enzyme, pH 6.0, 23°C) [Arabidopsis thaliana]
Specific activity: activity of recombinant enzyme lacking the mitochondrial targeting sequence is significantly higher than the activity of the full length recombinant enzyme [Arabidopsis thaliana, Solanum lycopersicum]
Localisation: mitochondrion (exclusively) [Pisum sativum]
Source tissue: leaf (high content) [Pisum sativum]; root (low content) [Pisum sativum]
Subunits: monomer (1 * 26500, recombinant truncated enzyme, amino acid sequence determination) [Arabidopsis thaliana]
Molecular weight: 26500 Da (1 * 26500, recombinant truncated enzyme, amino acid sequence determination) [Arabidopsis thaliana]; 27000 Da (recombinant truncated enzyme, gel filtration) [Arabidopsis thaliana]
pH optimum: 8.5 (bicine buffer) [Arabidopsis thaliana]
pH range: 5.5-9 (linear increase of activity to maximum at pH 8.5) [Arabidopsis thaliana]
Cloning: DNA sequence determination and analysis, expression in Escherichia coli BL21 as full length or truncated protein, the latter lacking the mitochondrial targeting sequence, functional complementation of enzyme deficient yeast fau1 mutant, yeast strain WHY1.3.1 [Arabidopsis thaliana]; DNA sequence determination and analysis, expression in Escherichia coli BL21(DE3) as full length or truncated protein, the latter lacking the mitochondrial targeting sequence [Solanum lycopersicum]
Purification: to near homogeneity, recombinant enzyme from Escherichia coli [Arabidopsis thaliana]

Anguera, M.C.; Suh, J.R.; Ghandour, H.; Nasrallah, I.M.; Selhub, J.; Stover, P.J. Methenyltetrahydrofolate synthetase regulates folate turnover and accumulation (2003), J. Biol. Chem., 278, 29856-29862.
Organisms: Homo sapiens, Mus musculus
Natural substrates and products: ATP + 5-formyltetrahydrofolate -> ADP + phosphate + 5,10-methenyltetrahydrofolate [Mus musculus]; ATP + 5-formyltetrahydrofolate => ADP + phosphate + 5,10-methenyltetrahydrofolate (enzyme plays an important role in one-carbon metabolism, overview about folate catabolism) [Homo sapiens]
Substrates and products: ATP + 5-formyltetrahydrofolate => ADP + phosphate + 5,10-methenyltetrahydrofolate (enzyme prefers the polyglutamate forms of the substrate compared to the monoglutamate form) [Homo sapiens]
Cofactors: ATP [Mus musculus]
Activators (+): 5-formyltetrahydrofolate polyglutamate (induced recombinant enzyme expression in cancer cell cultures, increasing effect with increasing chain length) [Homo sapiens]
KM: kinetics [Homo sapiens]
Specific activity: activity of recombinantly expressed enzyme in different cell cultures [Homo sapiens]
Localisation: cytosol [Mus musculus, Homo sapiens]
Source tissue: brain (low enzyme expression) [Mus musculus]; embryo (moderate enzyme expression) [Mus musculus]; heart (low enzyme expression) [Mus musculus]; kidney (moderate enzyme expression) [Mus musculus]; liver (highest enzyme expression) [Mus musculus]; lung (low enzyme expression) [Mus musculus]; tissue specific expression [Homo sapiens]; ovary (moderate enzyme expression) [Mus musculus]; spleen (low enzyme expression) [Mus musculus]; testis (low enzyme expression) [Mus musculus]; thymus (moderate enzyme expression) [Mus musculus]
pH optimum: 6 (assay at) [Homo sapiens]
Cloning: expression in MCF-7 mammary adenocarcinoma cell line and in SH-SY5Y neuroblastoma cell line [Homo sapiens]

Goyer, A.; Collakova, E.; Diaz de la Garza, R.; Quinlivan, E.P.; Williamson, J.; Gregory, J.F., 3rd; Shachar-Hill, Y.; Hanson, A.D. 5-Formyltetrahydrofolate is an inhibitory but well tolerated metabolite in Arabidopsis leaves (2005), J. Biol. Chem., 280, 26137-26142.
Organisms: Arabidopsis thaliana
Natural substrates and products: ATP + 5-formyltetrahydrofolate -> ADP + 5,10-methenyltetrahydrofolate + phosphate (recycling reaction)
Substrates and products: ATP + 5-formyltetrahydrofolate -> ADP + 5,10-methenyltetrahydrofolate + phosphate
Cofactors: ATP
Localisation: mitochondrion
Source tissue: leaf
Variants: insertional mutation of the gene encoding the enzyme, At5g13050 or 28D07, reduces the growth rate of the mutant plants by 20% and delayes flowering by 1 week, and leads to accumulation of 5-formyltetrahydrofolate and glycine in leaves under photorespiratory conditions, effect of 5-formyltetrahydrofolate feeding, overview
Cloning: insertional mutant DNA sequence determination and analysis

Copeland, E.H.; Ekiel, I.; Cygler, M. Letter to the editor: 1H, 13C and 15N resonance assignments of human 5,10-methenyltetrahydrofolate synthetase (2004), J. Biomol. NMR, 29, 547-548.
Organisms: Homo sapiens
Reaction and mechanism: ATP + 5-formyltetrahydrofolate = ADP + phosphate + 5,10-methenyltetrahydrofolate (NMR analysis of the catalytic mechanism)
Natural substrates and products: ATP + 5-formyltetrahydrofolate -> ADP + 5,10-methenyltetrahydrofolate + phosphate (important reaction in one-carbon donor recycling)
Substrates and products: ATP + 5-formyltetrahydrofolate -> ADP + 5,10-methenyltetrahydrofolate + phosphate (i.e. 5-FTHF or leucovirin)
Cofactors: ATP
Metals and ions: Mg2+
Variants: truncation mutant comprising residues 6-202 of the enzyme is fully active and soluble
Subunits: x * 23000
Molecular weight: 23000 Da (x * 23000)
pH optimum: 6.5 (assay at)
Temperature optimum: 30 °C (assay at)
Cloning: expression of truncation mutant comprising residues 6-202 in Escherichia coli strain BL21(DE3)
Purification: recombinant truncation mutant comprising residues 6-202 from Escherichia coli strain BL21(DE3) by affinity chromatography and substrate competition elution
Application: medicine (the enzyme is important in cancer treatment to rescue cells from high dose levels of the anti-folate methotrexate, and to potentiate the antitumor activity of 5-fluorouracil)

Anguera, M.C.; Liu, X.; Stover, P.J. Cloning, expression, and purification of 5,10-methenyltetrahydrofolate synthetase from Mus musculus (2004), Protein Expr. Purif., 35, 276-283.
Organisms: Mus musculus, Mus musculus 129/Sv
Natural substrates and products: ATP + 5-formyltetrahydrofolate -> ADP + 5,10-methenyltetrahydrofolate + phosphate (the enzyme affects intracellular folate concentrations by accelerating folate degradation) [Mus musculus, Mus musculus 129/Sv]; disruption of folate metabolism is associated with several pathologies and developmental anomalies including cancer and neural tube defects [Mus musculus, Mus musculus 129/Sv]
Substrates and products: ATP + (6S)-5-formyltetrahydrofolate -> ADP + 5,10-methenyltetrahydrofolate + phosphate [Mus musculus, Mus musculus 129/Sv]; ATP + 5-formyltetrahydrofolate -> ADP + phosphate + 5,10-methenyltetrahydrofolate (ATP in form of MgATP2-) [Mus musculus, Mus musculus 129/Sv]
Cofactors: ATP (dependent on, as MgATP2-, binding site motifs) [Mus musculus]
Metals and ions: Mg2+ (as MgATP2-) [Mus musculus]
KM: 0.005 mM for (6S)-5-formyltetrahydrofolate (pH 6.0, 28°C, recombinant enzyme) [Mus musculus]; 0.769 mM for ATP (recombinant enzyme) [Mus musculus]
kcat: 16.3 s-1 for (6S)-5-formyltetrahydrofolate (pH 6.0, 28°C, recombinant enzyme) [Mus musculus]
Specific activity: 2.22 µmol/min/mg (purified recombinant enzyme) [Mus musculus]
Localisation: cytoplasm [Mus musculus]
Source tissue: liver [Mus musculus]
Subunits: x * 23200, recombinant enzyme, SDS-PAGE [Mus musculus]
Molecular weight: 23200 Da (x * 23200, recombinant enzyme, SDS-PAGE) [Mus musculus]
pH optimum: 6 (assay at) [Mus musculus]
Temperature optimum: 24-28 °C (assay at) [Mus musculus]
Stability: the enzyme is stabilized by Tween 20 [Mus musculus]
Cloning: DNA and amino acid sequence determination and analysis, expression in Escherichia coli strain BL21(DE3) as N-terminally His-tagged enzyme, yield of purified recombinant enzyme depends on the growth conditions, M9 media is referred, overview [Mus musculus]
Purification: recombinant His-tagged enzyme 171fold to near homogeneity from Escherichia coli strain BL21(DE3) by nickel affinity chromatography, the His-tag is removed by thrombin cleavage and dialysis [Mus musculus]

Chen, S.; Shin, D.H.; Pufan, R.; Kim, R.; Kim, S.H. Crystal structure of methenyltetrahydrofolate synthetase from Mycoplasma pneumoniae (GI: 13508087) at 2.2.ANG. resolution (2004), Proteins, 56, 839-843.
Organisms: Mycoplasma pneumoniae
Reaction and mechanism: ATP + 5-formyltetrahydrofolate = ADP + phosphate + 5,10-methenyltetrahydrofolate (active site and substrate binding site structure)
Natural substrates and products: ATP + 5-formyltetrahydrofolate -> ADP + 5,10-methenyltetrahydrofolate + phosphate
Cofactors: ATP
Crystal structure: purified recombinant His-tagged wild-type and selenomethionine-labeled enzyme, hanging drop vapour diffusion method, 30 mg/ml protein in 20 mM Tris-HCl, pH 8.0, 0.1 M NaCl, 1 mM EDTA, 1 mM DTT, at room temperature, 30 mg/ml selenomethionine-labeled enzyme in 0.2 M ammonium sulfate, 0.1 M sodium acetate, 21.25% PEG 4000, 15% PEG 400, pH 4.6, at 20°C, flash freezing of all crystals in a solution containing 0.17 M ammonium sulfate, 0.085 M sodium acetate, 21.25% PEG 4000, 15% PEG 400, pH 4.6, X-ray diffraction structure determination and analysis at 2.2 A resolution
Cloning: DNA sequence determination and analysis, expression of His-tagged enzyme in Escherichia coli strain BL21(DE3)
Purification: recombinant His-tagged enzyme from Escherichia coli strain BL21(DE3) by metal affinity chromatography to homogeneity

Chen, S.; Yakunin, A.F.; Proudfoot, M.; Kim, R.; Kim, S.H. Structural and functional characterization of a 5,10-methenyltetrahydrofolate synthetase from Mycoplasma pneumoniae (GI: 13508087) (2005), Proteins, 61, 433-443.
Organisms: Mycoplasma pneumoniae
Reaction and mechanism: ATP + 5-formyltetrahydrofolate = ADP + phosphate + 5,10-methenyltetrahydrofolate (active site and substrate binding site structure, binding and catalytic mechanism)
Natural substrates and products: ATP + 5-formyltetrahydrofolate -> ADP + 5,10-methenyltetrahydrofolate + phosphate
Substrates and products: ATP + 5-formyltetrahydrofolate -> ADP + phosphate + 5,10-methenyltetrahydrofolate (ATP in form of MgATP2-)
Cofactors: ATP (absolutely required, as MgATP2-, binding structure); no activity with nucleoside 5'-mono- or 5'-diphosphates
Metals and ions: Ca2+ (activates, can substitute for Mg2+); Co2+ (activates, can substitute for Mg2+); Cu2+ (activates, can substitute for Mg2+); Fe2+ (activates, can substitute for Mg2+); Mg2+ (dependent on, most effective divalent cation, required for MgATP2- complex formation, binding structure); Mn2+ (activates, can substitute for Mg2+); the enzyme is dependent on divalent cation, Mg2+ is preferred; Zn2+ (activates, can substitute for Mg2+)
Inhibitors (-): phosphate (product inhibition)
Ki: 2.12 mM for phosphate (pH 6.0, 37°C, recombinant enzyme)
KM: steady-state kinetics, recombinant enzyme; 0.165 mM for 5-formyltetrahydrofolate (pH 6.0, 37°C, recombinant enzyme); 0.166 mM for ATP (pH 6.0, 37°C, recombinant enzyme)
kcat: 0.94 s-1 for 5-formyltetrahydrofolate (pH 6.0, 37°C, recombinant enzyme); 0.99 s-1 for ATP (pH 6.0, 37°C, recombinant enzyme)
Specific activity: 2.8 µmol/min/mg (purified recombinant enzyme)
Subunits: dimer (2 * 22000, recombinant enzyme, SDS-PAGE, the recombinant enyme exists as a mixture of monomers and dimers); monomer (1 * 22000, recombinant enzyme, SDS-PAGE, the recombinant enyme exists as a mixture of monomers and dimers)
Molecular weight: 22000 Da (monomeric recombinant enzyme, gel filtration); 44000 Da (dimeric recombinant enzyme, gel filtration)
pH optimum: 6 (assay at)
Temperature optimum: 37 °C (assay at)
Crystal structure: purified recombinant enzyme complexed with ADP, phosphate, and 5-formyltetrahydrofolate, hanging drop vapour diffusion method, 20°C, 30 mg/ml protein with 20% PEG 4000, 5 mM ATP, and 10 mM 5-formylTHF, flash freezing of all crystals in 20% PEG 4000 and 30% ethylene glycol, X-ray diffraction structure determination and analysis at 2.5 A resolution, crystallization of the enzyme with ATP analogues ATP-gamma-S, AMP-PNP, or AMP-PCP is not successful
Cloning: overexpression of His-tagged enzyme in Escherichia coli strain BL21(DE3)
Purification: recombinant His-tagged enzyme from Escherichia coli strain BL21(DE3) by metal affinity chromatography to over 95% homogeneity

Enzyme: EC 6.3.3.2: 5-formyltetrahydrofolate cyclo-ligase.
Class: Ligases > Forming carbon-nitrogen bonds > Cyclo-ligases
Synonyms: More, 5,10-Methenyltetrahydrofolate synthetase, Synthetase, methenyltetrahydrofolate, 5,10-Methenyltetrahydropteroylglutamate synthetase, 5-Formyltetrahydrofolate cyclodehydrase, Methenyltetrahydrofolate synthetase, Formyltetrahydrofolic cyclodehydrase, N5-Formyltetrahydrofolic acid cyclodehydrase, MTHFS, Methenyl THFS, CH+-THF synthetase, 5,10-methenyl-tetrahydrofolate synthetase, Methenyl-THF synthetase, 5-FCL, 5-CHO-THF cycloligase, MTHFD1, Fau1p, ygfA
KEGG pathways: One carbon pool by folate
MetaCyc pathways: folate transformations I; folate transformations II (plants); folate transformations III (E. coli)
Kounga 1995, Protein: cow
Thompson 2001, Names used: 5-FCL
Holmes 2002, Names used: Methenyltetrahydrofolate synthetase; MTHFS
Roje 2002, Protein: 5FCL (Q8L539) [Arabidopsis thaliana]; Q8LKF6 [Solanum lycopersicum]
Roje 2002, Names used: 5-FCL [Pisum sativum, Arabidopsis thaliana, Solanum lycopersicum]
Anguera 2003, Names used: Methenyltetrahydrofolate synthetase [Mus musculus, Homo sapiens]; MTHFS [Mus musculus, Homo sapiens]
Goyer 2005, Protein: ecotype Columbia
Goyer 2005, Names used: 5,10-Methenyltetrahydrofolate synthetase; 5-CHO-THF cycloligase; 5-FCL
Copeland 2004, Names used: 5,10-Methenyltetrahydrofolate synthetase; MTHFS
Anguera 2004, Protein: Mthfs (Q9D110) [Mus musculus, Mus musculus 129/Sv]
Anguera 2004, Names used: 5,10-Methenyltetrahydrofolate synthetase [Mus musculus]; MTHFS [Mus musculus]
Chen 2004, Names used: 5,10-Methenyltetrahydrofolate synthetase; Methenyltetrahydrofolate synthetase; MTHFS
Chen 2005, Names used: 5,10-Methenyltetrahydrofolate synthetase; Methenyltetrahydrofolate synthetase; the enzyme belongs to the cycloligase protein family; MTHFS